Alpha-D-Glucuronides (cpd22356) in ModelSEED biochemistry

formula C6H8O7R, charge -1; SMILES *O[C@H]1O[C@H](C(=O)[O-])[C@@H](O)[C@H](O)[C@H]1O

Synonyms: an alpha-D-glucosiduronate

MetaCyc Alpha-D-Glucuronides

Consumed in:
- H2O + Alpha-D-Glucuronides <=> Alcohols + GLUCURONATE (rxn17918, EC 3.2.1.139)
- H2O + Alpha-D-Glucuronides <=> Glucuronate + Alcohols (rxn47858)